MNXR119901: Delta(12) acyl-lipid conjugase (11E,13E-forming)

Reaction: (6Z,9Z,12Z)-octadecatrienoyl-containing glycerolipid + 2 a reduced b-type cytochrome + O2 = a (9Z,11E,13E,15Z)-octadecatetraenoyl-containing glycerolipid + 2 an oxidized b-type cytochrome + 2 H2O
Not balanced or not checked.
Compounds:
- (6Z,9Z,12Z)-octadecatrienoyl-containing glycerolipid (MNXM11636; chebi:90081), C18H29O*, charge 0, SMILES [*]C(=O)CCCC/C=C\C/C=C\C/C=C\CCCCC
- a reduced b-type cytochrome (MNXM726611; metacycM:Cytochromes-B-Reduced), C34H30FeN4O4*, charge -2, SMILES [*][Fe-2]123N4C5=CC6=[N+]1C(=CC1=C(C=C)C(C)=C(C=C7C(C)=C(CCC(=O)[O-])C(=[N+]72)C=C4C(CCC(=O)[O-])=C5C)N13)C(C)=C6C=C
- O2 (MNXM735438; chebi:15379), O2, charge 0, SMILES O=O
- a (9Z,11E,13E,15Z)-octadecatetraenoyl-containing glycerolipid (MNXM146710; chebi:88251), C18H27O*, charge 0, SMILES [*]C(=O)CCCCCCC/C=C\C=C\C=C\C=C/CC
- an oxidized b-type cytochrome (MNXM726594; metacycM:Cytochromes-B-Oxidized), C34H30FeN4O4*, charge -1, SMILES [*][Fe-]123N4C5=CC6=[N+]1C(=CC1=C(C=C)C(C)=C(C=C7C(C)=C(CCC(=O)[O-])C(=[N+]72)C=C4C(CCC(=O)[O-])=C5C)N13)C(C)=C6C=C
- H2O (WATER; mnx:WATER), H2O, charge 0, SMILES [H]O[H]
EC numbers: 1.14.19.33 (Delta(12) acyl-lipid conjugase (11E,13E-forming))

The same reaction in each source database:
- MetaCyc RXN-16159: a [glycerolipid]-gamma-linolenate + dioxygen + 2 a ferrocytochrome b5 + 2 H+ => a [glycerolipid]-alpha-parinarate + 2 H2O + 2 a ferricytochrome b5
